Possible Homo sapiens genes, matched automatically to the figure's text: RAB18, MTTP, CIDEB, APOE, OSBP, PC, SCD

Caption: Modulation of lipid metabolic processes during HCV RNA replication, assembly, and egress. HCV alters cellular FA levels and changes lipid biosynthesis. Lipid transfer proteins are utilized to change the membrane lipid composition in order to efficiently establish vesicular replication compartments. Besides replication vesicles, phagophore membranes also support HCV RNA replication, connecting autophagy to HCV RNA replication. Different lipid-modulating host proteins localize to HCV assembly sites in close proximity to LDs and shape the emerging virions. HCV particles exit the cell at least partially via the canonical secretory pathway. Alternatively, secretion occurs via late endosomes/MVBs. See text for details.
Paper: Whole Lotta Lipids—From HCV RNA Replication to the Mature Viral Particle. Hanna Bley, et al. Int J Mol Sci. 2020 Apr;21(8):2888. PMC7215355, F1
Pathway figure: Lipid metabolic processes during HCV RNA replication, assembly, and egress
